DASH complex subunit DUO1
KEGG ortholog K11570
Symbol: DUO1

Genes in model organisms
Saccharomyces cerevisiae (budding yeast): DUO1
